4-Deoxy-4-thio-alpha-D-digitoxosyl-calicheamicin T0
KEGG compound C21339

## Properties
Formula: C30H38N2O11S4
Exact mass: 730.1358
Mol weight: 730.90

## Reactions
dTDP-4-deoxy-4-thio-alpha-D-digitoxose + Calicheamicin T0 <=> dTDP + 4-Deoxy-4-thio-alpha-D-digitoxosyl-calicheamicin T0 (R11418, EC 2.4.1.-)
4-Deoxy-4-thio-alpha-D-digitoxosyl-calicheamicin T0 + 5-Iodo-2,3-dimethoxyorsellinate-[acp] <=> Calicheamicin PsAg + Acyl-carrier protein (R11419)

## Pathways
Biosynthesis of enediyne antibiotics (map01059)
Metabolic pathways (map01100)
Biosynthesis of secondary metabolites (map01110)

## Modules
Calicheamicin biosynthesis, calicheamicinone => calicheamicin (M00833)

## Cross-references
PubChem: 319902578
ChEBI: 190242
